Organism: Homo sapiens
Source: UniProt location, location

Members (45):
1. AAAS, AHCTF1, BICD2, CETN2, CETN3, MCM3AP, MVP, MX2, NDC1, NPIPA1, NUP107, NUP133, NUP153, NUP155, NUP160, NUP188, NUP205, NUP210, NUP214, NUP35, NUP37, NUP42, NUP43, NUP50, NUP54, NUP58, NUP62, NUP85, NUP88, NUP93, NUP98, NUTF2, NXF1, PARP11, PCID2, POM121, POM121B, POM121C, RANBP17, RANBP2, SEC13, SEH1L, SENP2, TNKS, TPR

Category: Nuclear pore complex